# T-box(Tyr) regulon

Organism: Lactobacillus sakei subsp. sakei 23K
Source: RegPrecise 3
Regulator type: RNA regulatory element
Size: 2 genes in 2 operons
Method: comparative genomics reconstruction; positions are relative to the first gene's start codon

Regulated operons:
- tyrS. Element: AAATATCAATGACCG... at -256 (score 66.9). Genes: tyrS (LSA0769): Tyrosyl-tRNA synthetase (EC 6.1.1.1) ## cluster 1.
- tyrT. Element: TCATCTCATTCAAAC... at -386 (score 61.4). Genes: tyrT (LSA1827): Predicted tyrosine transporter, NhaC family.

Biological process: Amino acid metabolism
Effector: Tyr-tRNA
Regulator family: RF00230
Regulog: T-box(Tyr) - Lactobacillaceae
